Reactions and enzymes of one metabolic pathway
-  (EC 1.14.13); beta-carotene 3-hydroxylase (EC 1.14.15.24) [Arabidopsis thaliana BETA-OHASE 1, BETA-OHASE 2]; no enzyme assigned;  (EC 1.14): beta-carotene + 2 reduced ferredoxin [iron-sulfur] cluster + H+ + O2 = beta-cryptoxanthin + 2 oxidized ferredoxin [iron-sulfur] cluster + H2O
   note: the first step of two-step reaction (see R09747, R07558+R07559); Requires ferredoxin and Fe(II). Also acts on other carotenoids with a β-end group. In some species canthaxanthin is the preferred substrate.  The enzyme catalyzes two successive reactions. The overall reaction is  |FRAME: RXN1F-152|; natural substrates, generic, protein
   ids: KEGG R07558; MetaCyc RXN-8025; BRENDA BR49602
-  (EC 1.5.3): beta-carotene + plastoquinone + H2O = echinenone + plastoquinol
   note: natural substrates
   ids: MetaCyc RXN-16449
- no enzyme assigned;  (EC 1.14);  (EC 1.14.13); beta-carotene 3-hydroxylase (EC 1.14.15.24) [Arabidopsis thaliana BETA-OHASE 1, BETA-OHASE 2]: beta-cryptoxanthin + 2 reduced ferredoxin [iron-sulfur] cluster + H+ + O2 = zeaxanthin + 2 oxidized ferredoxin [iron-sulfur] cluster + H2O
   note: the second step of two-step reaction (see R09747, R07558+R07559); Requires ferredoxin and Fe(II). Also acts on other carotenoids with a β-end group. In some species canthaxanthin is the preferred substrate.  The enzyme catalyzes two successive reactions. The overall reaction is  |FRAME: RXN1F-152|; natural substrates, generic, protein
   ids: KEGG R07559; MetaCyc RXN-8026; BRENDA BR49603
-  (EC 1.14.13): echinenone + NADH + H+ + dioxygen = 3'-hydroxyechinenone + NAD+ + H2O
   note: natural substrates
   ids: MetaCyc RXN-16455
Gene names in square brackets are Swiss-Prot proteins with that EC number.

Pathway: echinenone and zeaxanthin biosynthesis (Synechocystis) (MetaCyc pathway; reactions matched in BKMS-react)